oprl1 (ZFIN:ZDB-GENE-040312-4)
Organism: Danio rerio
Type: Gene Ontology causal activity model

Annotated activities:
- oprl1 has neuropeptide binding [direct assay: PMID 21773621]
- oprl1 has nociceptin receptor activity [direct assay: PMID 21247980]
Other statements:
- oprl1 (located in plasma membrane) [direct assay: PMID 21773621]